Candidate Homo sapiens genes, from OCR of the figure and alias matching: MAPK3, MAPK1, PIK3CA, PIK3CG, PIK3R3, PIK3R4, PIK3CB, PIK3CD, PIK3R5, PIK3R6, NFKB1, NFKB2, REL, RELA, RELB, AKT2, AKT3, AKT1, MMP2, MMP9

Caption: Schematic illustrating the working principle of curcumol related signaling in mouse melanoma B16 cells. We propose that curcumol maintained the level of miR-152-p in mouse melanoma B16 cells, thereby inactivating c-MET/PI3K/AKT-dependent signaling pathway associated with mouse melanoma B16 cell death. In addition, our results also imply that ERK/NF-κB signaling pathway contributes partially in curcumol-mediated effects.
Paper: Curcumol inhibits the proliferation and metastasis of melanoma via the miR-152-3p/PI3K/AKT and ERK/NF-κB signaling pathways. Ning Ning, et al. J Cancer. 2020;11(7):1679-1692. PMC7052881, F9
Pathway figure: Schematic illustrating the working principle of curcumol related signaling in mouse melanoma B16 cells
